RHEA:70583: a 2-acyl-sn-glycero-3-phosphoethanolamine + octadecanoyl-CoA = 1-octadecanoyl-2-acyl-sn-glycero-3-phosphoethanolamine + CoA

Participants:
- a 2-acyl-sn-glycero-3-phosphoethanolamine [2-acyl-sn-glycero-3-phosphoethanolamine zwitterion]: CHEBI:65213; formula C6H13NO7PR, charge 0; SMILES *C(=O)O[C@H](CO)COP(=O)([O-])OCC[NH3+]
- octadecanoyl-CoA [stearoyl-CoA(4−)]: CHEBI:57394; formula C39H66N7O17P3S, charge -4; SMILES CCCCCCCCCCCCCCCCCC(=O)SCCNC(=O)CCNC(=O)[C@H](O)C(C)(C)COP(=O)([O-])OP(=O)([O-])OC[C@H]1O[C@@H](n2cnc3c(N)ncnc32)[C@H](O)[C@@H]1OP(=O)([O-])[O-]
- 1-octadecanoyl-2-acyl-sn-glycero-3-phosphoethanolamine [1-stearoyl-2-acyl-sn-glycero-3-phosphoethanolamine zwitterion]: CHEBI:189703; formula C24H47NO8PR, charge 0; SMILES *C(=O)O[C@H](COC(=O)CCCCCCCCCCCCCCCCC)COP(=O)([O-])OCC[NH3+]
- CoA [coenzyme A(4−)]: CHEBI:57287; formula C21H32N7O16P3S, charge -4; SMILES CC(C)(COP(=O)([O-])OP(=O)([O-])OC[C@H]1O[C@@H](n2cnc3c(N)ncnc32)[C@H](O)[C@@H]1OP(=O)([O-])[O-])[C@@H](O)C(=O)NCCC(=O)NCCS
Reaction SMILES (left to right): *C(=O)O[C@H](CO)COP(=O)([O-])OCC[NH3+].CCCCCCCCCCCCCCCCCC(=O)SCCNC(=O)CCNC(=O)[C@H](O)C(C)(C)COP(=O)([O-])OP(=O)([O-])OC[C@H]1O[C@@H](N2C=NC3=C2N=CN=C3N)[C@H](O)[C@@H]1OP(=O)([O-])[O-]>>*C(=O)O[C@H](COC(=O)CCCCCCCCCCCCCCCCC)COP(=O)([O-])OCC[NH3+].CC(C)(COP(=O)([O-])OP(=O)([O-])OC[C@H]1O[C@@H](N2C=NC3=C2N=CN=C3N)[C@H](O)[C@@H]1OP(=O)([O-])[O-])[C@@H](O)C(=O)NCCC(=O)NCCS
Status: approved, chemically balanced.
Specific form of: a 2-acyl-sn-glycero-3-phosphoethanolamine + a fatty acyl-CoA = a 1,2-diacyl-sn-glycero-3-phosphoethanolamine + CoA (RHEA:70599)
General form of 1 reaction(s):
- 2-(9Z-octadecenoyl)-sn-glycero-3-phosphoethanolamine + octadecanoyl-CoA = 1-octadecanoyl-2-(9Z-octadecenoyl)-sn-glycero-3-phosphoethanolamine + CoA (RHEA:70579)

Enzymes curated in Swiss-Prot (2 proteins, 2 organisms):
- Mus musculus (Mouse): Lpgat1, Acyl-CoA:lysophosphatidylglycerol acyltransferase 1 (Q91YX5; physiological direction left-to-right; experimental; PMID:35131264)
- Homo sapiens (Human): LPGAT1, Acyl-CoA:lysophosphatidylglycerol acyltransferase 1 (Q92604; physiological direction left-to-right; by similarity)

Literature: PMID:35131264
